Drug: Etofenamate (USAN/INN)
KEGG drug D04102

Properties:
  Formula: C18H18F3NO4
  Exact mass: 369.1188
  Mol weight: 369.335

Efficacy:
  Analgesic, Anti-inflammatory, COX inhibitor

Targets:
  PTGS1 (COX1)
  PTGS2 (COX2)

Pathways of the targets:
  Arachidonic acid metabolism (hsa00590)

Interactions:
  Drug interaction

Class:
  Anti-inflammatory
  DG01911  Anti-inflammatory drug, fenamic acid derivatives
  DG01504  Nonsteroidal anti-inflammatory drug (NSAID)
  DG01911  Anti-inflammatory drug, fenamic acid derivatives

Classification:
  Anatomical Therapeutic Chemical (ATC) classification > M MUSCULO-SKELETAL SYSTEM > M02 TOPICAL PRODUCTS FOR JOINT AND MUSCULAR PAIN > M02A TOPICAL PRODUCTS FOR JOINT AND MUSCULAR PAIN > M02AA Antiinflammatory preparations, non-steroids for topical use > M02AA06 Etofenamate
  Target-based classification of drugs > Enzymes > Oxidoreductases (EC1) > Prostaglandin synthase > PTGS1 (COX1)
  Target-based classification of drugs > Enzymes > Oxidoreductases (EC1) > Prostaglandin synthase > PTGS2 (COX2)

Comment:
  Fenamic acid derivative
  nonsteroidal anti-inflammatory drug (NSAID)
  ATC code: M02AA06

Cross-references:
  CAS: 30544-47-9
  PubChem: 47206054
  ChEMBL: CHEMBL1451633
  LigandBox: D04102
  NIKKAJI: J20.314I
